Other reactions (part 33 of 36)

ModelSEED model template for mycobacteria. Each reaction is followed by the functional roles that bring it into a model.

2 NADH + O2 + 2 H+ + diacylglyceryl-N,N,N-trimethylhomoserine (16:0/18:2(9Z,12Z)) => 2 H2O + 2 NAD + diacylglyceryl-N,N,N-trimethylhomoserine (16:0/18:3(5Z,9Z,12Z)) (rxn34932; gapfilling)
2 NADH + O2 + 2 H+ + diacylglyceryl-N,N,N-trimethylhomoserine (18:1(11Z)/18:2(9Z,12Z)) => 2 H2O + 2 NAD + diacylglyceryl-N,N,N-trimethylhomoserine (18:1(11Z)/18:3(5Z,9Z,12Z)) (rxn34933; gapfilling)
2 NADH + O2 + 2 H+ + diacylglyceryl-N,N,N-trimethylhomoserine (18:1(9Z)/18:2(9Z,12Z)) => 2 H2O + 2 NAD + diacylglyceryl-N,N,N-trimethylhomoserine (18:1(9Z)/18:3(5Z,9Z,12Z)) (rxn34934; gapfilling)
2 NADH + O2 + 2 H+ + diacylglyceryl-N,N,N-trimethylhomoserine (18:2(9Z,12Z)/18:2(9Z,12Z)) => 2 H2O + 2 NAD + diacylglyceryl-N,N,N-trimethylhomoserine (18:2(9Z,12Z)/18:3(5Z,9Z,12Z)) (rxn34935; gapfilling)
2 NADH + O2 + 2 H+ + diacylglyceryl-N,N,N-trimethylhomoserine (16:0/18:1(9Z)) => 2 H2O + 2 NAD + diacylglyceryl-N,N,N-trimethylhomoserine (16:0/18:2(9Z,12Z)) (rxn34936; gapfilling)
2 NADH + O2 + 2 H+ + diacylglyceryl-N,N,N-trimethylhomoserine (16:0/18:3(5Z,9Z,12Z)) => 2 H2O + 2 NAD + diacylglyceryl-N,N,N-trimethylhomoserine (16:0/18:4(5Z,9Z,12Z,15Z)) (rxn34937; gapfilling)
2 NADH + O2 + 2 H+ + diacylglyceryl-N,N,N-trimethylhomoserine (18:1(11Z)/18:1(9Z)) => 2 H2O + 2 NAD + diacylglyceryl-N,N,N-trimethylhomoserine (18:1(11Z)/18:2(9Z,12Z)) (rxn34938; gapfilling)
2 NADH + O2 + 2 H+ + diacylglyceryl-N,N,N-trimethylhomoserine (18:1(11Z)/18:3(5Z,9Z,12Z)) => 2 H2O + 2 NAD + diacylglyceryl-N,N,N-trimethylhomoserine (18:1(11Z)/18:4(5Z,9Z,12Z,15Z)) (rxn34939; gapfilling)
2 NADH + O2 + 2 H+ + diacylglyceryl-N,N,N-trimethylhomoserine (18:1(9Z)/18:1(9Z)) => 2 H2O + 2 NAD + diacylglyceryl-N,N,N-trimethylhomoserine (18:1(9Z)/18:2(9Z,12Z)) (rxn34940; gapfilling)
2 NADH + O2 + 2 H+ + diacylglyceryl-N,N,N-trimethylhomoserine (18:1(9Z)/18:3(5Z,9Z,12Z)) => 2 H2O + 2 NAD + diacylglyceryl-N,N,N-trimethylhomoserine (18:1(9Z)/18:4(5Z,9Z,12Z,15Z)) (rxn34941; gapfilling)
2 NADH + O2 + 2 H+ + diacylglyceryl-N,N,N-trimethylhomoserine (18:1(9Z)/18:1(11Z)) => 2 H2O + 2 NAD + diacylglyceryl-N,N,N-trimethylhomoserine (18:2(9Z,12Z)/18:1(11Z)) (rxn34942; gapfilling)
2 NADH + O2 + 2 H+ + diacylglyceryl-N,N,N-trimethylhomoserine (18:1(9Z)/18:1(9Z)) => 2 H2O + 2 NAD + diacylglyceryl-N,N,N-trimethylhomoserine (18:2(9Z,12Z)/18:1(9Z)) (rxn34943; gapfilling)
2 NADH + O2 + 2 H+ + diacylglyceryl-N,N,N-trimethylhomoserine (18:2(9Z,12Z)/18:1(9Z)) => 2 H2O + 2 NAD + diacylglyceryl-N,N,N-trimethylhomoserine (18:2(9Z,12Z)/18:2(9Z,12Z)) (rxn34944; gapfilling)
2 NADH + O2 + 2 H+ + diacylglyceryl-N,N,N-trimethylhomoserine (18:1(9Z)/18:2(9Z,12Z)) => 2 H2O + 2 NAD + diacylglyceryl-N,N,N-trimethylhomoserine (18:2(9Z,12Z)/18:2(9Z,12Z)) (rxn34945; gapfilling)
2 NADH + O2 + 2 H+ + diacylglyceryl-N,N,N-trimethylhomoserine (18:1(9Z)/18:3(5Z,9Z,12Z)) => 2 H2O + 2 NAD + diacylglyceryl-N,N,N-trimethylhomoserine (18:2(9Z,12Z)/18:3(5Z,9Z,12Z)) (rxn34946; gapfilling)
2 NADH + O2 + 2 H+ + diacylglyceryl-N,N,N-trimethylhomoserine (18:1(9Z)/18:4(5Z,9Z,12Z,15Z)) => 2 H2O + 2 NAD + diacylglyceryl-N,N,N-trimethylhomoserine (18:2(9Z,12Z)/18:4(5Z,9Z,12Z,15Z)) (rxn34947; gapfilling)
2 NADH + O2 + 2 H+ + diacylglyceryl-N,N,N-trimethylhomoserine (18:2(9Z,12Z)/18:3(5Z,9Z,12Z)) => 2 H2O + 2 NAD + diacylglyceryl-N,N,N-trimethylhomoserine (18:2(9Z,12Z)/18:4(5Z,9Z,12Z,15Z)) (rxn34948; gapfilling)
2 NADH + O2 + 2 H+ + diacylglyceryl-N,N,N-trimethylhomoserine (18:2(9Z,12Z)/18:1(11Z)) => 2 H2O + 2 NAD + diacylglyceryl-N,N,N-trimethylhomoserine (18:3(9Z,12Z,15Z)/18:1(11Z)) (rxn34949; gapfilling)
2 NADH + O2 + 2 H+ + diacylglyceryl-N,N,N-trimethylhomoserine (18:2(9Z,12Z)/18:1(9Z)) => 2 H2O + 2 NAD + diacylglyceryl-N,N,N-trimethylhomoserine (18:3(9Z,12Z,15Z)/18:1(9Z)) (rxn34950; gapfilling)
2 NADH + O2 + 2 H+ + diacylglyceryl-N,N,N-trimethylhomoserine (18:2(9Z,12Z)/18:3(5Z,9Z,12Z)) => 2 H2O + 2 NAD + diacylglyceryl-N,N,N-trimethylhomoserine (18:3(9Z,12Z,15Z)/18:3(5Z,9Z,12Z)) (rxn34951; gapfilling)
2 NADH + O2 + 2 H+ + diacylglyceryl-N,N,N-trimethylhomoserine (18:2(9Z,12Z)/18:4(5Z,9Z,12Z,15Z)) => 2 H2O + 2 NAD + diacylglyceryl-N,N,N-trimethylhomoserine (18:3(9Z,12Z,15Z)/18:4(5Z,9Z,12Z,15Z)) (rxn34952; gapfilling)
2 NADH + O2 + 2 H+ + diacylglyceryl-N,N,N-trimethylhomoserine (18:3(9Z,12Z,15Z)/18:3(5Z,9Z,12Z)) => 2 H2O + 2 NAD + diacylglyceryl-N,N,N-trimethylhomoserine (18:3(9Z,12Z,15Z)/18:4(5Z,9Z,12Z,15Z)) (rxn34953; gapfilling)
ATP + CoA + octadecenoate (18:1(9Z)) => PPi + AMP + Oleoyl-CoA (rxn34955; gapfilling)
PPi + AMP + (11Z)-octadecenoyl-coa => ATP + CoA + octadecenoate (rxn34956; gapfilling)
Glycerol-3-phosphate + octadecanoyl-CoA => CoA + 1-octadecanoyl-sn-glycerol 3-phosphate (rxn34958; gapfilling)
H+ + Glycerol-3-phosphate + Stearoyl-[acyl-carrier protein] => ACP + 1-octadecanoyl-sn-glycerol 3-phosphate (rxn34959; gapfilling)
Glycerol-3-phosphate + (11Z)-octadecenoyl-coa => CoA + 1-octadec-11-enoyl-sn-glycerol 3-phosphate (rxn34960; gapfilling)
CoA + 1-octadec-9-enoyl-sn-glycerol 3-phosphate => Glycerol-3-phosphate + Oleoyl-CoA (rxn34961; gapfilling)
Glycerol-3-phosphate + cis-octadec-9-enoyl-[acyl-carrier protein] ((9Z)-n-C18:1) <=> ACP + 1-octadec-9-enoyl-sn-glycerol 3-phosphate (rxn34962; gapfilling)
2 H+ + Glycerol-3-phosphate + cis-octadec-11-enoyl-[acyl-carrier protein] <=> ACP + 1-octadec-11-enoyl-sn-glycerol 3-phosphate (rxn34963; gapfilling)
H2O + 1-monoacylglycerol (16:0) => H+ + Glycerol + Palmitate (rxn34964; gapfilling)
H2O + 1-monoacylglycerol (18:0) => H+ + Glycerol + ocdca (rxn34965; gapfilling)
H2O + 1-monoacylglycerol (18:1(11Z)) => H+ + Glycerol + octadecenoate (rxn34966; gapfilling)
H2O + 1-monoacylglycerol (18:1(9Z)) => H+ + Glycerol + octadecenoate (18:1(9Z)) (rxn34967; gapfilling)
4 NADPH + O2 + Oxidizedferredoxin + Monogalactosyldiacylglycerol (1-(9Z)-octadecenoyl,2-(7Z,10Z,13Z)-hexadecatrienoyl, 18:1(9Z)/16:3(7Z,10Z,13Z)) => 2 H2O + 4 NADP + Reducedferredoxin + Monogalactosyldiacylglycerol (1-(9Z)-octadecenoyl,2-(4Z,7Z,10Z,13Z)-hexadecatetraenoyl, 18:1(9Z)/16:4(4Z,7Z,10Z,13Z)) (rxn34968; gapfilling)
4 NADPH + O2 + Oxidizedferredoxin + Monogalactosyldiacylglycerol (1-(9Z,12Z)-octadecadienoyl,2-(7Z,10Z)-hexadecadienoyl, 18:2(9Z,12Z)/16:2(7Z,10Z)) => 2 H2O + 4 NADP + Reducedferredoxin + Monogalactosyldiacylglycerol (1-(9Z,12Z)-octadecadienoyl,2-(4Z,7Z,10Z)-hexadecatrienoyl, 18:2(9Z,12Z)/16:3(4Z,7Z,10Z)) (rxn34969; gapfilling)
4 NADPH + O2 + Oxidizedferredoxin + Monogalactosyldiacylglycerol (1-(9Z,12Z)-octadecadienoyl,2-(7Z,10Z,13Z)-hexadecatrienoyl, 18:2(9Z,12Z)/16:3(7Z,10Z,13Z)) => 2 H2O + 4 NADP + Reducedferredoxin + Monogalactosyldiacylglycerol (1-(9Z,12Z)-octadecadienoyl,2-(4Z,7Z,10Z,13Z)-hexadecatetraenoyl, 18:2(9Z,12Z)/16:4(4Z,7Z,10Z,13Z)) (rxn34970; gapfilling)
4 NADPH + O2 + Oxidizedferredoxin + Monogalactosyldiacylglycerol (1-(9Z,12Z,15Z)-octadecatrienoyl,2-(7Z,10Z)-hexadecadienoyl, 18:3(9Z,12Z,15Z)/16:2(7Z,10Z)) => 2 H2O + 4 NADP + Reducedferredoxin + Monogalactosyldiacylglycerol (1-(9Z,12Z,15Z)-octadecatrienoyl,2-(4Z,7Z,10Z)-hexadecatrienoyl, 18:3(9Z,12Z,15Z)/16:3(4Z,7Z,10Z)) (rxn34971; gapfilling)
4 NADPH + O2 + Oxidizedferredoxin + Monogalactosyldiacylglycerol (1-(9Z,12Z,15Z)-octadecatrienoyl,2-(4Z,7Z,10Z)-hexadecatrienoyl, 18:3(9Z,12Z,15Z)/16:3(4Z,7Z,10Z)) => 2 H2O + 4 NADP + Reducedferredoxin + Monogalactosyldiacylglycerol (1-(9Z,12Z,15Z)-octadecatrienoyl,2-(4Z,7Z,10Z,13Z)-hexadecatetraenoyl, 18:3(9Z,12Z,15Z)/16:4(4Z,7Z,10Z,13Z)) (rxn34972; gapfilling)
4 NADPH + O2 + Oxidizedferredoxin + Monogalactosyldiacylglycerol (1-(9Z)-octadecenoyl,2-hexadecanoyl, 18:1(9Z)/16:0) => 2 H2O + 4 NADP + Reducedferredoxin + Monogalactosyldiacylglycerol (1-(9Z)-octadecenoyl,2-(7Z)-hexadecenoyl, 18:1(9Z)/16:1(7Z)) (rxn34973; gapfilling)
4 NADPH + O2 + Oxidizedferredoxin + Monogalactosyldiacylglycerol (1-(9Z,12Z)-octadecadienoyl,2-hexadecanoyl, 18:2(9Z,12Z)/16:0) => 2 H2O + 4 NADP + Reducedferredoxin + Monogalactosyldiacylglycerol (1-(9Z,12Z)-octadecadienoyl,2-(7Z)-hexadecenoyl, 18:2(9Z,12Z)/16:1(7Z)) (rxn34974; gapfilling)
UDP + H+ + Monogalactosyldiacylglycerol (1-(9Z)-octadecenoyl,2-hexadecanoyl, 18:1(9Z)/16:0) => UDP-galactose + 1,2-Diacyl-sn-glycerol (1-(9Z)-octadecenoyl,2-hexadecanoyl, 18:1(9Z)/16:0) (rxn34975; gapfilling)
UDP + H+ + Monogalactosyldiacylglycerol (1-(9Z)-octadecenoyl,2-(9Z)-hexadecenoyl, 18:1(9Z)/16:1(9Z)) => UDP-galactose + 1,2-Diacyl-sn-glycerol (1-(9Z)-octadecenoyl,2-(9Z)-hexadecenoyl, 18:1(9Z)/16:1(9Z)) (rxn34976; gapfilling)
4 NADPH + O2 + Oxidizedferredoxin + Monogalactosyldiacylglycerol (1-(9Z)-octadecenoyl,2-(7Z,10Z)-hexadecadienoyl, 18:1(9Z)/16:2(7Z,10Z)) => 2 H2O + 4 NADP + Reducedferredoxin + Monogalactosyldiacylglycerol (1-(9Z)-octadecenoyl,2-(7Z,10Z,13Z)-hexadecatrienoyl, 18:1(9Z)/16:3(7Z,10Z,13Z)) (rxn34977; gapfilling)
4 NADPH + O2 + Oxidizedferredoxin + Monogalactosyldiacylglycerol (1-(9Z,12Z)-octadecadienoyl,2-(7Z,10Z)-hexadecadienoyl, 18:2(9Z,12Z)/16:2(7Z,10Z)) => 2 H2O + 4 NADP + Reducedferredoxin + Monogalactosyldiacylglycerol (1-(9Z,12Z)-octadecadienoyl,2-(7Z,10Z,13Z)-hexadecatrienoyl, 18:2(9Z,12Z)/16:3(7Z,10Z,13Z)) (rxn34978; gapfilling)
4 NADPH + O2 + Oxidizedferredoxin + Monogalactosyldiacylglycerol (1-(9Z,12Z)-octadecadienoyl,2-(4Z,7Z,10Z)-hexadecatrienoyl, 18:2(9Z,12Z)/16:3(4Z,7Z,10Z)) => 2 H2O + 4 NADP + Reducedferredoxin + Monogalactosyldiacylglycerol (1-(9Z,12Z)-octadecadienoyl,2-(4Z,7Z,10Z,13Z)-hexadecatetraenoyl, 18:2(9Z,12Z)/16:4(4Z,7Z,10Z,13Z)) (rxn34979; gapfilling)
4 NADPH + O2 + Oxidizedferredoxin + Monogalactosyldiacylglycerol (1-(9Z,12Z)-octadecadienoyl,2-hexadecanoyl, 18:2(9Z,12Z)/16:0) => 2 H2O + 4 NADP + Reducedferredoxin + Monogalactosyldiacylglycerol (1-(9Z,12Z,15Z)-octadecatrienoyl,2-hexadecanoyl, 18:3(9Z,12Z,15Z)/16:0) (rxn34980; gapfilling)
4 NADPH + O2 + Oxidizedferredoxin + Monogalactosyldiacylglycerol (1-(9Z,12Z)-octadecadienoyl,2-(7Z,10Z)-hexadecadienoyl, 18:2(9Z,12Z)/16:2(7Z,10Z)) => 2 H2O + 4 NADP + Reducedferredoxin + Monogalactosyldiacylglycerol (1-(9Z,12Z,15Z)-octadecatrienoyl,2-(7Z,10Z)-hexadecadienoyl, 18:3(9Z,12Z,15Z)/16:2(7Z,10Z)) (rxn34981; gapfilling)
4 NADPH + O2 + Oxidizedferredoxin + Monogalactosyldiacylglycerol (1-(9Z,12Z)-octadecadienoyl,2-(4Z,7Z,10Z)-hexadecatrienoyl, 18:2(9Z,12Z)/16:3(4Z,7Z,10Z)) => 2 H2O + 4 NADP + Reducedferredoxin + Monogalactosyldiacylglycerol (1-(9Z,12Z,15Z)-octadecatrienoyl,2-(4Z,7Z,10Z)-hexadecatrienoyl, 18:3(9Z,12Z,15Z)/16:3(4Z,7Z,10Z)) (rxn34982; gapfilling)
4 NADPH + O2 + Oxidizedferredoxin + Monogalactosyldiacylglycerol (1-(9Z,12Z)-octadecadienoyl,2-(7Z,10Z,13Z)-hexadecatrienoyl, 18:2(9Z,12Z)/16:3(7Z,10Z,13Z)) => 2 H2O + 4 NADP + Reducedferredoxin + Monogalactosyldiacylglycerol (1-(9Z,12Z,15Z)-octadecatrienoyl,2-(7Z,10Z,13Z)-hexadecatrienoyl, 18:3(9Z,12Z,15Z)/16:3(7Z,10Z,13Z)) (rxn34983; gapfilling)
4 NADPH + O2 + Oxidizedferredoxin + Monogalactosyldiacylglycerol (1-(9Z,12Z,15Z)-octadecatrienoyl,2-(7Z,10Z)-hexadecadienoyl, 18:3(9Z,12Z,15Z)/16:2(7Z,10Z)) => 2 H2O + 4 NADP + Reducedferredoxin + Monogalactosyldiacylglycerol (1-(9Z,12Z,15Z)-octadecatrienoyl,2-(7Z,10Z,13Z)-hexadecatrienoyl, 18:3(9Z,12Z,15Z)/16:3(7Z,10Z,13Z)) (rxn34984; gapfilling)
4 NADPH + O2 + Oxidizedferredoxin + Monogalactosyldiacylglycerol (1-(9Z,12Z)-octadecadienoyl,2-(4Z,7Z,10Z,13Z)-hexadecatetraenoyl, 18:2(9Z,12Z)/16:4(4Z,7Z,10Z,13Z)) => 2 H2O + 4 NADP + Reducedferredoxin + Monogalactosyldiacylglycerol (1-(9Z,12Z,15Z)-octadecatrienoyl,2-(4Z,7Z,10Z,13Z)-hexadecatetraenoyl, 18:3(9Z,12Z,15Z)/16:4(4Z,7Z,10Z,13Z)) (rxn34985; gapfilling)
4 NADPH + O2 + Oxidizedferredoxin + Monogalactosyldiacylglycerol (1-(9Z,12Z,15Z)-octadecatrienoyl,2-(7Z,10Z,13Z)-hexadecatrienoyl, 18:3(9Z,12Z,15Z)/16:3(7Z,10Z,13Z)) => 2 H2O + 4 NADP + Reducedferredoxin + Monogalactosyldiacylglycerol (1-(9Z,12Z,15Z)-octadecatrienoyl,2-(4Z,7Z,10Z,13Z)-hexadecatetraenoyl, 18:3(9Z,12Z,15Z)/16:4(4Z,7Z,10Z,13Z)) (rxn34986; gapfilling)
4 NADPH + O2 + Oxidizedferredoxin + Monogalactosyldiacylglycerol (1-(9Z)-octadecenoyl,2-(7Z)-hexadecenoyl, 18:1(9Z)/16:1(7Z)) => 2 H2O + 4 NADP + Reducedferredoxin + Monogalactosyldiacylglycerol (1-(9Z)-octadecenoyl,2-(7Z,10Z)-hexadecadienoyl, 18:1(9Z)/16:2(7Z,10Z)) (rxn34987; gapfilling)
4 NADPH + O2 + Oxidizedferredoxin + Monogalactosyldiacylglycerol (1-(9Z)-octadecenoyl,2-hexadecanoyl, 18:1(9Z)/16:0) => 2 H2O + 4 NADP + Reducedferredoxin + Monogalactosyldiacylglycerol (1-(9Z,12Z)-octadecadienoyl,2-hexadecanoyl, 18:2(9Z,12Z)/16:0) (rxn34988; gapfilling)
4 NADPH + O2 + Oxidizedferredoxin + Monogalactosyldiacylglycerol (1-(9Z)-octadecenoyl,2-(7Z)-hexadecenoyl, 18:1(9Z)/16:1(7Z)) => 2 H2O + 4 NADP + Reducedferredoxin + Monogalactosyldiacylglycerol (1-(9Z,12Z)-octadecadienoyl,2-(7Z)-hexadecenoyl, 18:2(9Z,12Z)/16:1(7Z)) (rxn34989; gapfilling)
4 NADPH + O2 + Oxidizedferredoxin + Monogalactosyldiacylglycerol (1-(9Z)-octadecenoyl,2-(9Z)-hexadecenoyl, 18:1(9Z)/16:1(9Z)) => 2 H2O + 4 NADP + Reducedferredoxin + Monogalactosyldiacylglycerol (1-(9Z,12Z)-octadecadienoyl,2-(9Z)-hexadecenoyl, 18:2(9Z,12Z)/16:1(9Z)) (rxn34990; gapfilling)
4 NADPH + O2 + Oxidizedferredoxin + Monogalactosyldiacylglycerol (1-(9Z)-octadecenoyl,2-(7Z,10Z)-hexadecadienoyl, 18:1(9Z)/16:2(7Z,10Z)) => 2 H2O + 4 NADP + Reducedferredoxin + Monogalactosyldiacylglycerol (1-(9Z,12Z)-octadecadienoyl,2-(7Z,10Z)-hexadecadienoyl, 18:2(9Z,12Z)/16:2(7Z,10Z)) (rxn34991; gapfilling)
4 NADPH + O2 + Oxidizedferredoxin + Monogalactosyldiacylglycerol (1-(9Z,12Z)-octadecadienoyl,2-(7Z)-hexadecenoyl, 18:2(9Z,12Z)/16:1(7Z)) => 2 H2O + 4 NADP + Reducedferredoxin + Monogalactosyldiacylglycerol (1-(9Z,12Z)-octadecadienoyl,2-(7Z,10Z)-hexadecadienoyl, 18:2(9Z,12Z)/16:2(7Z,10Z)) (rxn34992; gapfilling)
4 NADPH + O2 + Oxidizedferredoxin + Monogalactosyldiacylglycerol (1-(9Z)-octadecenoyl,2-(7Z,10Z,13Z)-hexadecatrienoyl, 18:1(9Z)/16:3(7Z,10Z,13Z)) => 2 H2O + 4 NADP + Reducedferredoxin + Monogalactosyldiacylglycerol (1-(9Z,12Z)-octadecadienoyl,2-(7Z,10Z,13Z)-hexadecatrienoyl, 18:2(9Z,12Z)/16:3(7Z,10Z,13Z)) (rxn34993; gapfilling)
4 NADPH + O2 + Oxidizedferredoxin + Monogalactosyldiacylglycerol (1-(9Z)-octadecenoyl,2-(4Z,7Z,10Z,13Z)-hexadecatetraenoyl, 18:1(9Z)/16:4(4Z,7Z,10Z,13Z)) => 2 H2O + 4 NADP + Reducedferredoxin + Monogalactosyldiacylglycerol (1-(9Z,12Z)-octadecadienoyl,2-(4Z,7Z,10Z,13Z)-hexadecatetraenoyl, 18:2(9Z,12Z)/16:4(4Z,7Z,10Z,13Z)) (rxn34994; gapfilling)
H2O + 1-hexadecanoyl,2-(11Z)-octadecenoyl-sn-glycerol 3-phosphate => Phosphate + 1,2-Diacyl-sn-glycerol (1-hexadecanoyl,2-(11Z)-octadecenoyl, 16:0/18:1(11Z)) (rxn34995; gapfilling)
Phosphate + 1,2-Diacyl-sn-glycerol (1-hexadecanoyl,2-(9Z)-octadecenoyl, 16:0/18:1(9Z)) => H2O + 1-Hexadecanoyl-2-(9Z-octadecenoyl)-sn-glycero-3-phosphate (rxn34996; gapfilling)
H2O + 1-octadecanoyl,2-(9Z)-octadecenoyl-sn-glycerol 3-phosphate => Phosphate + 1,2-Diacyl-sn-glycerol (1-octadecanoyl,2-(9Z)-octadecenoyl, 18:0/18:1(9Z)) (rxn34999; gapfilling)
H2O + 1-(11Z)-octadecenoyl,2-(11Z)-octadecenoyl-sn-glycerol 3-phosphate => Phosphate + 1,2-Diacyl-sn-glycerol (1,2-di-(11Z)-octadecenoyl, 18:1(11Z)/18:1(11Z)) (rxn35001; gapfilling)
H2O + 1-(11Z)-octadecenoyl,2-hexadecanoyl-sn-glycerol 3-phosphate => Phosphate + 1,2-Diacyl-sn-glycerol (1-(11Z)-octadecenoyl,2-hexadecanoyl, 18:1(11Z)/16:0) (rxn35002; gapfilling)
H2O + 1-(11Z)-octadecenoyl,2-(9Z)-octadecenoyl-sn-glycerol 3-phosphate => Phosphate + 1,2-Diacyl-sn-glycerol (1-(11Z)-octadecenoyl,2-(9Z)-octadecenoyl, 18:1(11Z)/18:1(9Z)) (rxn35003; gapfilling)
H2O + 1-(9Z)-octadecenoyl,2-hexadecanoyl-sn-glycerol 3-phosphate => Phosphate + 1,2-Diacyl-sn-glycerol (1-(9Z)-octadecenoyl,2-hexadecanoyl, 18:1(9Z)/16:0) (rxn35005; gapfilling)
H2O + 1-(9Z)-octadecenoyl,2-(9Z)-hexadecenoyl-sn-glycerol 3-phosphate => Phosphate + 1,2-Diacyl-sn-glycerol (1-(9Z)-octadecenoyl,2-(9Z)-hexadecenoyl, 18:1(9Z)/16:1(9Z)) (rxn35006; gapfilling)
H2O + 1-(9Z)-octadecenoyl,2-(11Z)-octadecenoyl-sn-glycerol 3-phosphate => Phosphate + 1,2-Diacyl-sn-glycerol (1-(9Z)-octadecenoyl,2-(11Z)-octadecenoyl, 18:1(9Z)/18:1(11Z)) (rxn35007; gapfilling)
H2O + 1,2-di-(9Z)-octadecenoyl-sn-glycerol 3-phosphate => Phosphate + 1,2-Diacyl-sn-glycerol (1,2-di-(9Z)-octadecenoyl, 18:1(9Z)/18:1(9Z)) (rxn35009; gapfilling)
2 NADH + O2 + 2 H+ + phosphatidylethanolamine (18:0/18:2(9Z,12Z)) => 2 H2O + 2 NAD + phosphatidylethanolamine (18:0/18:3(5Z,9Z,12Z)) (rxn35011; gapfilling)
2 NADH + O2 + 2 H+ + phosphatidylethanolamine (18:1(11Z)/18:2(9Z,12Z)) => 2 H2O + 2 NAD + phosphatidylethanolamine (18:1(11Z)/18:3(5Z,9Z,12Z)) (rxn35012; gapfilling)
2 NADH + O2 + 2 H+ + phosphatidylethanolamine (18:1(9Z)/18:2(9Z,12Z)) => 2 H2O + 2 NAD + phosphatidylethanolamine (18:1(9Z)/18:3(5Z,9Z,12Z)) (rxn35013; gapfilling)
2 NADH + O2 + 2 H+ + phosphatidylethanolamine (18:0/18:1(9Z)) => 2 H2O + 2 NAD + phosphatidylethanolamine (18:0/18:2(9Z,12Z)) (rxn35014; gapfilling)
2 NADH + O2 + 2 H+ + phosphatidylethanolamine (18:0/18:3(5Z,9Z,12Z)) => 2 H2O + 2 NAD + phosphatidylethanolamine (18:0/18:4(5Z,9Z,12Z,15Z)) (rxn35015; gapfilling)
2 NADH + O2 + 2 H+ + phosphatidylethanolamine (18:1(11Z)/18:1(9Z)) => 2 H2O + 2 NAD + phosphatidylethanolamine (18:1(11Z)/18:2(9Z,12Z)) (rxn35016; gapfilling)
2 NADH + O2 + 2 H+ + phosphatidylethanolamine (18:1(11Z)/18:3(5Z,9Z,12Z)) => 2 H2O + 2 NAD + phosphatidylethanolamine (18:1(11Z)/18:4(5Z,9Z,12Z,15Z)) (rxn35017; gapfilling)
2 NADH + O2 + 2 H+ + phosphatidylethanolamine (18:1(9Z)/18:1(9Z)) => 2 H2O + 2 NAD + phosphatidylethanolamine (18:1(9Z)/18:2(9Z,12Z)) (rxn35018; gapfilling)
2 NADH + O2 + 2 H+ + phosphatidylethanolamine (18:1(9Z)/18:3(5Z,9Z,12Z)) => 2 H2O + 2 NAD + phosphatidylethanolamine (18:1(9Z)/18:4(5Z,9Z,12Z,15Z)) (rxn35019; gapfilling)
2 NADH + O2 + 2 H+ + phosphatidylethanolamine (18:1(9Z)/18:3(5Z,9Z,12Z)) => 2 H2O + 2 NAD + phosphatidylethanolamine (18:2(9Z,12Z)/18:3(5Z,9Z,12Z)) (rxn35020; gapfilling)
1,2-Diacyl-sn-glycerol (1-hexadecanoyl,2-(11Z)-octadecenoyl, 16:0/18:1(11Z)) + 1-(11Z)-octadecenoyl,2-hexadecanoyl-sn-glycerol 3-phosphate <=> 1-octadec-11-enoyl-sn-glycerol 3-phosphate + Triacylglycerol (16:0/18:1(11Z)/16:0) (rxn35021; gapfilling)
1,2-Diacyl-sn-glycerol (1-hexadecanoyl,2-(11Z)-octadecenoyl, 16:0/18:1(11Z)) + 1-(9Z)-octadecenoyl,2-hexadecanoyl-sn-glycerol 3-phosphate <=> 1-octadec-9-enoyl-sn-glycerol 3-phosphate + Triacylglycerol (16:0/18:1(11Z)/16:0) (rxn35022; gapfilling)
1,2-Diacyl-sn-glycerol (1-hexadecanoyl,2-(11Z)-octadecenoyl, 16:0/18:1(11Z)) + 1-hexadecanoyl,2-(11Z)-octadecenoyl-sn-glycerol 3-phosphate <=> 1-hexadecanoyl-sn-glycerol 3-phosphate + Triacylglycerol (16:0/18:1(11Z)/18:1(11Z)) (rxn35023; gapfilling)
1,2-Diacyl-sn-glycerol (1-hexadecanoyl,2-(11Z)-octadecenoyl, 16:0/18:1(11Z)) + 1-(11Z)-octadecenoyl,2-(11Z)-octadecenoyl-sn-glycerol 3-phosphate <=> 1-octadec-11-enoyl-sn-glycerol 3-phosphate + Triacylglycerol (16:0/18:1(11Z)/18:1(11Z)) (rxn35024; gapfilling)
1,2-Diacyl-sn-glycerol (1-hexadecanoyl,2-(11Z)-octadecenoyl, 16:0/18:1(11Z)) + 1-(9Z)-octadecenoyl,2-(11Z)-octadecenoyl-sn-glycerol 3-phosphate <=> 1-octadec-9-enoyl-sn-glycerol 3-phosphate + Triacylglycerol (16:0/18:1(11Z)/18:1(11Z)) (rxn35025; gapfilling)
1-hexadecanoyl-sn-glycerol 3-phosphate + Triacylglycerol (16:0/18:1(11Z)/18:1(9Z)) => 1-Hexadecanoyl-2-(9Z-octadecenoyl)-sn-glycero-3-phosphate + 1,2-Diacyl-sn-glycerol (1-hexadecanoyl,2-(11Z)-octadecenoyl, 16:0/18:1(11Z)) (rxn35026; gapfilling)
1,2-Diacyl-sn-glycerol (1-hexadecanoyl,2-(11Z)-octadecenoyl, 16:0/18:1(11Z)) + 1-octadecanoyl,2-(9Z)-octadecenoyl-sn-glycerol 3-phosphate => 1-octadecanoyl-sn-glycerol 3-phosphate + Triacylglycerol (16:0/18:1(11Z)/18:1(9Z)) (rxn35027; gapfilling)
1,2-Diacyl-sn-glycerol (1-hexadecanoyl,2-(11Z)-octadecenoyl, 16:0/18:1(11Z)) + 1-(11Z)-octadecenoyl,2-(9Z)-octadecenoyl-sn-glycerol 3-phosphate <=> 1-octadec-11-enoyl-sn-glycerol 3-phosphate + Triacylglycerol (16:0/18:1(11Z)/18:1(9Z)) (rxn35028; gapfilling)
1,2-Diacyl-sn-glycerol (1-hexadecanoyl,2-(11Z)-octadecenoyl, 16:0/18:1(11Z)) + 1,2-di-(9Z)-octadecenoyl-sn-glycerol 3-phosphate <=> 1-octadec-9-enoyl-sn-glycerol 3-phosphate + Triacylglycerol (16:0/18:1(11Z)/18:1(9Z)) (rxn35029; gapfilling)
1,2-Diacyl-sn-glycerol (1-hexadecanoyl,2-(9Z)-octadecenoyl, 16:0/18:1(9Z)) + 1-(11Z)-octadecenoyl,2-hexadecanoyl-sn-glycerol 3-phosphate <=> 1-octadec-11-enoyl-sn-glycerol 3-phosphate + Triacylglycerol (16:0/18:1(9Z)/16:0) (rxn35030; gapfilling)
1,2-Diacyl-sn-glycerol (1-hexadecanoyl,2-(9Z)-octadecenoyl, 16:0/18:1(9Z)) + 1-(9Z)-octadecenoyl,2-hexadecanoyl-sn-glycerol 3-phosphate <=> 1-octadec-9-enoyl-sn-glycerol 3-phosphate + Triacylglycerol (16:0/18:1(9Z)/16:0) (rxn35031; gapfilling)
1,2-Diacyl-sn-glycerol (1-hexadecanoyl,2-(9Z)-octadecenoyl, 16:0/18:1(9Z)) + 1-hexadecanoyl,2-(11Z)-octadecenoyl-sn-glycerol 3-phosphate <=> 1-hexadecanoyl-sn-glycerol 3-phosphate + Triacylglycerol (16:0/18:1(9Z)/18:1(11Z)) (rxn35032; gapfilling)
1,2-Diacyl-sn-glycerol (1-hexadecanoyl,2-(9Z)-octadecenoyl, 16:0/18:1(9Z)) + 1-(11Z)-octadecenoyl,2-(11Z)-octadecenoyl-sn-glycerol 3-phosphate <=> 1-octadec-11-enoyl-sn-glycerol 3-phosphate + Triacylglycerol (16:0/18:1(9Z)/18:1(11Z)) (rxn35033; gapfilling)
1,2-Diacyl-sn-glycerol (1-hexadecanoyl,2-(9Z)-octadecenoyl, 16:0/18:1(9Z)) + 1-(9Z)-octadecenoyl,2-(11Z)-octadecenoyl-sn-glycerol 3-phosphate <=> 1-octadec-9-enoyl-sn-glycerol 3-phosphate + Triacylglycerol (16:0/18:1(9Z)/18:1(11Z)) (rxn35034; gapfilling)
1-hexadecanoyl-sn-glycerol 3-phosphate + Triacylglycerol (16:0/18:1(9Z)/18:1(9Z)) => 1-Hexadecanoyl-2-(9Z-octadecenoyl)-sn-glycero-3-phosphate + 1,2-Diacyl-sn-glycerol (1-hexadecanoyl,2-(9Z)-octadecenoyl, 16:0/18:1(9Z)) (rxn35035; gapfilling)
1,2-Diacyl-sn-glycerol (1-hexadecanoyl,2-(9Z)-octadecenoyl, 16:0/18:1(9Z)) + 1-octadecanoyl,2-(9Z)-octadecenoyl-sn-glycerol 3-phosphate => 1-octadecanoyl-sn-glycerol 3-phosphate + Triacylglycerol (16:0/18:1(9Z)/18:1(9Z)) (rxn35036; gapfilling)
1,2-Diacyl-sn-glycerol (1-hexadecanoyl,2-(9Z)-octadecenoyl, 16:0/18:1(9Z)) + 1-(11Z)-octadecenoyl,2-(9Z)-octadecenoyl-sn-glycerol 3-phosphate <=> 1-octadec-11-enoyl-sn-glycerol 3-phosphate + Triacylglycerol (16:0/18:1(9Z)/18:1(9Z)) (rxn35037; gapfilling)
1,2-Diacyl-sn-glycerol (1-hexadecanoyl,2-(9Z)-octadecenoyl, 16:0/18:1(9Z)) + 1,2-di-(9Z)-octadecenoyl-sn-glycerol 3-phosphate <=> 1-octadec-9-enoyl-sn-glycerol 3-phosphate + Triacylglycerol (16:0/18:1(9Z)/18:1(9Z)) (rxn35038; gapfilling)
1,2-Diacyl-sn-glycerol (1-octadecanoyl,2-(9Z)-octadecenoyl, 18:0/18:1(9Z)) + 1-(11Z)-octadecenoyl,2-hexadecanoyl-sn-glycerol 3-phosphate <=> 1-octadec-11-enoyl-sn-glycerol 3-phosphate + Triacylglycerol (18:0/18:1(9Z)/16:0) (rxn35039; gapfilling)
1,2-Diacyl-sn-glycerol (1-octadecanoyl,2-(9Z)-octadecenoyl, 18:0/18:1(9Z)) + 1-(9Z)-octadecenoyl,2-hexadecanoyl-sn-glycerol 3-phosphate <=> 1-octadec-9-enoyl-sn-glycerol 3-phosphate + Triacylglycerol (18:0/18:1(9Z)/16:0) (rxn35040; gapfilling)
1,2-Diacyl-sn-glycerol (1-octadecanoyl,2-(9Z)-octadecenoyl, 18:0/18:1(9Z)) + 1-hexadecanoyl,2-(11Z)-octadecenoyl-sn-glycerol 3-phosphate <=> 1-hexadecanoyl-sn-glycerol 3-phosphate + Triacylglycerol (18:0/18:1(9Z)/18:1(11Z)) (rxn35041; gapfilling)
1,2-Diacyl-sn-glycerol (1-octadecanoyl,2-(9Z)-octadecenoyl, 18:0/18:1(9Z)) + 1-(11Z)-octadecenoyl,2-(11Z)-octadecenoyl-sn-glycerol 3-phosphate <=> 1-octadec-11-enoyl-sn-glycerol 3-phosphate + Triacylglycerol (18:0/18:1(9Z)/18:1(11Z)) (rxn35042; gapfilling)
1,2-Diacyl-sn-glycerol (1-octadecanoyl,2-(9Z)-octadecenoyl, 18:0/18:1(9Z)) + 1-(9Z)-octadecenoyl,2-(11Z)-octadecenoyl-sn-glycerol 3-phosphate <=> 1-octadec-9-enoyl-sn-glycerol 3-phosphate + Triacylglycerol (18:0/18:1(9Z)/18:1(11Z)) (rxn35043; gapfilling)
1-hexadecanoyl-sn-glycerol 3-phosphate + Triacylglycerol (18:0/18:1(9Z)/18:1(9Z)) => 1-Hexadecanoyl-2-(9Z-octadecenoyl)-sn-glycero-3-phosphate + 1,2-Diacyl-sn-glycerol (1-octadecanoyl,2-(9Z)-octadecenoyl, 18:0/18:1(9Z)) (rxn35044; gapfilling)
1,2-Diacyl-sn-glycerol (1-octadecanoyl,2-(9Z)-octadecenoyl, 18:0/18:1(9Z)) + 1-octadecanoyl,2-(9Z)-octadecenoyl-sn-glycerol 3-phosphate => 1-octadecanoyl-sn-glycerol 3-phosphate + Triacylglycerol (18:0/18:1(9Z)/18:1(9Z)) (rxn35045; gapfilling)
1,2-Diacyl-sn-glycerol (1-octadecanoyl,2-(9Z)-octadecenoyl, 18:0/18:1(9Z)) + 1-(11Z)-octadecenoyl,2-(9Z)-octadecenoyl-sn-glycerol 3-phosphate <=> 1-octadec-11-enoyl-sn-glycerol 3-phosphate + Triacylglycerol (18:0/18:1(9Z)/18:1(9Z)) (rxn35046; gapfilling)
1,2-Diacyl-sn-glycerol (1-octadecanoyl,2-(9Z)-octadecenoyl, 18:0/18:1(9Z)) + 1,2-di-(9Z)-octadecenoyl-sn-glycerol 3-phosphate <=> 1-octadec-9-enoyl-sn-glycerol 3-phosphate + Triacylglycerol (18:0/18:1(9Z)/18:1(9Z)) (rxn35047; gapfilling)
1,2-Diacyl-sn-glycerol (1,2-di-(11Z)-octadecenoyl, 18:1(11Z)/18:1(11Z)) + 1-(11Z)-octadecenoyl,2-hexadecanoyl-sn-glycerol 3-phosphate <=> 1-octadec-11-enoyl-sn-glycerol 3-phosphate + Triacylglycerol (18:1(11Z)/18:1(11Z)/16:0) (rxn35048; gapfilling)
1,2-Diacyl-sn-glycerol (1,2-di-(11Z)-octadecenoyl, 18:1(11Z)/18:1(11Z)) + 1-(9Z)-octadecenoyl,2-hexadecanoyl-sn-glycerol 3-phosphate <=> 1-octadec-9-enoyl-sn-glycerol 3-phosphate + Triacylglycerol (18:1(11Z)/18:1(11Z)/16:0) (rxn35049; gapfilling)
1,2-Diacyl-sn-glycerol (1,2-di-(11Z)-octadecenoyl, 18:1(11Z)/18:1(11Z)) + 1-hexadecanoyl,2-(11Z)-octadecenoyl-sn-glycerol 3-phosphate <=> 1-hexadecanoyl-sn-glycerol 3-phosphate + Triacylglycerol (18:1(11Z)/18:1(11Z)/18:1(11Z)) (rxn35050; gapfilling)
1,2-Diacyl-sn-glycerol (1,2-di-(11Z)-octadecenoyl, 18:1(11Z)/18:1(11Z)) + 1-(11Z)-octadecenoyl,2-(11Z)-octadecenoyl-sn-glycerol 3-phosphate <=> 1-octadec-11-enoyl-sn-glycerol 3-phosphate + Triacylglycerol (18:1(11Z)/18:1(11Z)/18:1(11Z)) (rxn35051; gapfilling)
1,2-Diacyl-sn-glycerol (1,2-di-(11Z)-octadecenoyl, 18:1(11Z)/18:1(11Z)) + 1-(9Z)-octadecenoyl,2-(11Z)-octadecenoyl-sn-glycerol 3-phosphate <=> 1-octadec-9-enoyl-sn-glycerol 3-phosphate + Triacylglycerol (18:1(11Z)/18:1(11Z)/18:1(11Z)) (rxn35052; gapfilling)
1-hexadecanoyl-sn-glycerol 3-phosphate + Triacylglycerol (18:1(11Z)/18:1(11Z)/18:1(9Z)) => 1-Hexadecanoyl-2-(9Z-octadecenoyl)-sn-glycero-3-phosphate + 1,2-Diacyl-sn-glycerol (1,2-di-(11Z)-octadecenoyl, 18:1(11Z)/18:1(11Z)) (rxn35053; gapfilling)
1,2-Diacyl-sn-glycerol (1,2-di-(11Z)-octadecenoyl, 18:1(11Z)/18:1(11Z)) + 1-octadecanoyl,2-(9Z)-octadecenoyl-sn-glycerol 3-phosphate => 1-octadecanoyl-sn-glycerol 3-phosphate + Triacylglycerol (18:1(11Z)/18:1(11Z)/18:1(9Z)) (rxn35054; gapfilling)
1,2-Diacyl-sn-glycerol (1,2-di-(11Z)-octadecenoyl, 18:1(11Z)/18:1(11Z)) + 1-(11Z)-octadecenoyl,2-(9Z)-octadecenoyl-sn-glycerol 3-phosphate <=> 1-octadec-11-enoyl-sn-glycerol 3-phosphate + Triacylglycerol (18:1(11Z)/18:1(11Z)/18:1(9Z)) (rxn35055; gapfilling)
1,2-Diacyl-sn-glycerol (1,2-di-(11Z)-octadecenoyl, 18:1(11Z)/18:1(11Z)) + 1,2-di-(9Z)-octadecenoyl-sn-glycerol 3-phosphate <=> 1-octadec-9-enoyl-sn-glycerol 3-phosphate + Triacylglycerol (18:1(11Z)/18:1(11Z)/18:1(9Z)) (rxn35056; gapfilling)
1,2-Diacyl-sn-glycerol (1-(11Z)-octadecenoyl,2-(9Z)-octadecenoyl, 18:1(11Z)/18:1(9Z)) + 1-(11Z)-octadecenoyl,2-hexadecanoyl-sn-glycerol 3-phosphate <=> 1-octadec-11-enoyl-sn-glycerol 3-phosphate + Triacylglycerol (18:1(11Z)/18:1(9Z)/16:0) (rxn35057; gapfilling)
1,2-Diacyl-sn-glycerol (1-(11Z)-octadecenoyl,2-(9Z)-octadecenoyl, 18:1(11Z)/18:1(9Z)) + 1-(9Z)-octadecenoyl,2-hexadecanoyl-sn-glycerol 3-phosphate <=> 1-octadec-9-enoyl-sn-glycerol 3-phosphate + Triacylglycerol (18:1(11Z)/18:1(9Z)/16:0) (rxn35058; gapfilling)
1,2-Diacyl-sn-glycerol (1-(11Z)-octadecenoyl,2-(9Z)-octadecenoyl, 18:1(11Z)/18:1(9Z)) + 1-hexadecanoyl,2-(11Z)-octadecenoyl-sn-glycerol 3-phosphate <=> 1-hexadecanoyl-sn-glycerol 3-phosphate + Triacylglycerol (18:1(11Z)/18:1(9Z)/18:1(11Z)) (rxn35059; gapfilling)
1,2-Diacyl-sn-glycerol (1-(11Z)-octadecenoyl,2-(9Z)-octadecenoyl, 18:1(11Z)/18:1(9Z)) + 1-(11Z)-octadecenoyl,2-(11Z)-octadecenoyl-sn-glycerol 3-phosphate <=> 1-octadec-11-enoyl-sn-glycerol 3-phosphate + Triacylglycerol (18:1(11Z)/18:1(9Z)/18:1(11Z)) (rxn35060; gapfilling)
1,2-Diacyl-sn-glycerol (1-(11Z)-octadecenoyl,2-(9Z)-octadecenoyl, 18:1(11Z)/18:1(9Z)) + 1-(9Z)-octadecenoyl,2-(11Z)-octadecenoyl-sn-glycerol 3-phosphate <=> 1-octadec-9-enoyl-sn-glycerol 3-phosphate + Triacylglycerol (18:1(11Z)/18:1(9Z)/18:1(11Z)) (rxn35061; gapfilling)
1-hexadecanoyl-sn-glycerol 3-phosphate + Triacylglycerol (18:1(11Z)/18:1(9Z)/18:1(9Z)) => 1-Hexadecanoyl-2-(9Z-octadecenoyl)-sn-glycero-3-phosphate + 1,2-Diacyl-sn-glycerol (1-(11Z)-octadecenoyl,2-(9Z)-octadecenoyl, 18:1(11Z)/18:1(9Z)) (rxn35062; gapfilling)
1,2-Diacyl-sn-glycerol (1-(11Z)-octadecenoyl,2-(9Z)-octadecenoyl, 18:1(11Z)/18:1(9Z)) + 1-octadecanoyl,2-(9Z)-octadecenoyl-sn-glycerol 3-phosphate => 1-octadecanoyl-sn-glycerol 3-phosphate + Triacylglycerol (18:1(11Z)/18:1(9Z)/18:1(9Z)) (rxn35063; gapfilling)
1,2-Diacyl-sn-glycerol (1-(11Z)-octadecenoyl,2-(9Z)-octadecenoyl, 18:1(11Z)/18:1(9Z)) + 1-(11Z)-octadecenoyl,2-(9Z)-octadecenoyl-sn-glycerol 3-phosphate <=> 1-octadec-11-enoyl-sn-glycerol 3-phosphate + Triacylglycerol (18:1(11Z)/18:1(9Z)/18:1(9Z)) (rxn35064; gapfilling)
1,2-Diacyl-sn-glycerol (1-(11Z)-octadecenoyl,2-(9Z)-octadecenoyl, 18:1(11Z)/18:1(9Z)) + 1,2-di-(9Z)-octadecenoyl-sn-glycerol 3-phosphate <=> 1-octadec-9-enoyl-sn-glycerol 3-phosphate + Triacylglycerol (18:1(11Z)/18:1(9Z)/18:1(9Z)) (rxn35065; gapfilling)
1,2-Diacyl-sn-glycerol (1-(9Z)-octadecenoyl,2-(11Z)-octadecenoyl, 18:1(9Z)/18:1(11Z)) + 1-(11Z)-octadecenoyl,2-hexadecanoyl-sn-glycerol 3-phosphate <=> 1-octadec-11-enoyl-sn-glycerol 3-phosphate + Triacylglycerol (18:1(9Z)/18:1(11Z)/16:0) (rxn35066; gapfilling)
1,2-Diacyl-sn-glycerol (1-(9Z)-octadecenoyl,2-(11Z)-octadecenoyl, 18:1(9Z)/18:1(11Z)) + 1-(9Z)-octadecenoyl,2-hexadecanoyl-sn-glycerol 3-phosphate <=> 1-octadec-9-enoyl-sn-glycerol 3-phosphate + Triacylglycerol (18:1(9Z)/18:1(11Z)/16:0) (rxn35067; gapfilling)
1,2-Diacyl-sn-glycerol (1-(9Z)-octadecenoyl,2-(11Z)-octadecenoyl, 18:1(9Z)/18:1(11Z)) + 1-hexadecanoyl,2-(11Z)-octadecenoyl-sn-glycerol 3-phosphate <=> 1-hexadecanoyl-sn-glycerol 3-phosphate + Triacylglycerol (18:1(9Z)/18:1(11Z)/18:1(11Z)) (rxn35068; gapfilling)
1,2-Diacyl-sn-glycerol (1-(9Z)-octadecenoyl,2-(11Z)-octadecenoyl, 18:1(9Z)/18:1(11Z)) + 1-(11Z)-octadecenoyl,2-(11Z)-octadecenoyl-sn-glycerol 3-phosphate <=> 1-octadec-11-enoyl-sn-glycerol 3-phosphate + Triacylglycerol (18:1(9Z)/18:1(11Z)/18:1(11Z)) (rxn35069; gapfilling)
1,2-Diacyl-sn-glycerol (1-(9Z)-octadecenoyl,2-(11Z)-octadecenoyl, 18:1(9Z)/18:1(11Z)) + 1-(9Z)-octadecenoyl,2-(11Z)-octadecenoyl-sn-glycerol 3-phosphate <=> 1-octadec-9-enoyl-sn-glycerol 3-phosphate + Triacylglycerol (18:1(9Z)/18:1(11Z)/18:1(11Z)) (rxn35070; gapfilling)
1-hexadecanoyl-sn-glycerol 3-phosphate + Triacylglycerol (18:1(9Z)/18:1(11Z)/18:1(9Z)) => 1-Hexadecanoyl-2-(9Z-octadecenoyl)-sn-glycero-3-phosphate + 1,2-Diacyl-sn-glycerol (1-(9Z)-octadecenoyl,2-(11Z)-octadecenoyl, 18:1(9Z)/18:1(11Z)) (rxn35071; gapfilling)
1,2-Diacyl-sn-glycerol (1-(9Z)-octadecenoyl,2-(11Z)-octadecenoyl, 18:1(9Z)/18:1(11Z)) + 1-octadecanoyl,2-(9Z)-octadecenoyl-sn-glycerol 3-phosphate => 1-octadecanoyl-sn-glycerol 3-phosphate + Triacylglycerol (18:1(9Z)/18:1(11Z)/18:1(9Z)) (rxn35072; gapfilling)
1,2-Diacyl-sn-glycerol (1-(9Z)-octadecenoyl,2-(11Z)-octadecenoyl, 18:1(9Z)/18:1(11Z)) + 1-(11Z)-octadecenoyl,2-(9Z)-octadecenoyl-sn-glycerol 3-phosphate <=> 1-octadec-11-enoyl-sn-glycerol 3-phosphate + Triacylglycerol (18:1(9Z)/18:1(11Z)/18:1(9Z)) (rxn35073; gapfilling)
1,2-Diacyl-sn-glycerol (1-(9Z)-octadecenoyl,2-(11Z)-octadecenoyl, 18:1(9Z)/18:1(11Z)) + 1,2-di-(9Z)-octadecenoyl-sn-glycerol 3-phosphate <=> 1-octadec-9-enoyl-sn-glycerol 3-phosphate + Triacylglycerol (18:1(9Z)/18:1(11Z)/18:1(9Z)) (rxn35074; gapfilling)
1,2-Diacyl-sn-glycerol (1,2-di-(9Z)-octadecenoyl, 18:1(9Z)/18:1(9Z)) + 1-(11Z)-octadecenoyl,2-hexadecanoyl-sn-glycerol 3-phosphate <=> 1-octadec-11-enoyl-sn-glycerol 3-phosphate + Triacylglycerol (18:1(9Z)/18:1(9Z)/16:0) (rxn35075; gapfilling)
1,2-Diacyl-sn-glycerol (1,2-di-(9Z)-octadecenoyl, 18:1(9Z)/18:1(9Z)) + 1-(9Z)-octadecenoyl,2-hexadecanoyl-sn-glycerol 3-phosphate <=> 1-octadec-9-enoyl-sn-glycerol 3-phosphate + Triacylglycerol (18:1(9Z)/18:1(9Z)/16:0) (rxn35076; gapfilling)
1,2-Diacyl-sn-glycerol (1,2-di-(9Z)-octadecenoyl, 18:1(9Z)/18:1(9Z)) + 1-hexadecanoyl,2-(11Z)-octadecenoyl-sn-glycerol 3-phosphate <=> 1-hexadecanoyl-sn-glycerol 3-phosphate + Triacylglycerol (18:1(9Z)/18:1(9Z)/18:1(11Z)) (rxn35077; gapfilling)
1,2-Diacyl-sn-glycerol (1,2-di-(9Z)-octadecenoyl, 18:1(9Z)/18:1(9Z)) + 1-(11Z)-octadecenoyl,2-(11Z)-octadecenoyl-sn-glycerol 3-phosphate <=> 1-octadec-11-enoyl-sn-glycerol 3-phosphate + Triacylglycerol (18:1(9Z)/18:1(9Z)/18:1(11Z)) (rxn35078; gapfilling)
1,2-Diacyl-sn-glycerol (1,2-di-(9Z)-octadecenoyl, 18:1(9Z)/18:1(9Z)) + 1-(9Z)-octadecenoyl,2-(11Z)-octadecenoyl-sn-glycerol 3-phosphate <=> 1-octadec-9-enoyl-sn-glycerol 3-phosphate + Triacylglycerol (18:1(9Z)/18:1(9Z)/18:1(11Z)) (rxn35079; gapfilling)
1-hexadecanoyl-sn-glycerol 3-phosphate + Triacylglycerol (18:1(9Z)/18:1(9Z)/18:1(9Z)) => 1-Hexadecanoyl-2-(9Z-octadecenoyl)-sn-glycero-3-phosphate + 1,2-Diacyl-sn-glycerol (1,2-di-(9Z)-octadecenoyl, 18:1(9Z)/18:1(9Z)) (rxn35080; gapfilling)
1,2-Diacyl-sn-glycerol (1,2-di-(9Z)-octadecenoyl, 18:1(9Z)/18:1(9Z)) + 1-octadecanoyl,2-(9Z)-octadecenoyl-sn-glycerol 3-phosphate => 1-octadecanoyl-sn-glycerol 3-phosphate + Triacylglycerol (18:1(9Z)/18:1(9Z)/18:1(9Z)) (rxn35081; gapfilling)
1,2-Diacyl-sn-glycerol (1,2-di-(9Z)-octadecenoyl, 18:1(9Z)/18:1(9Z)) + 1-(11Z)-octadecenoyl,2-(9Z)-octadecenoyl-sn-glycerol 3-phosphate <=> 1-octadec-11-enoyl-sn-glycerol 3-phosphate + Triacylglycerol (18:1(9Z)/18:1(9Z)/18:1(9Z)) (rxn35082; gapfilling)
1,2-Diacyl-sn-glycerol (1,2-di-(9Z)-octadecenoyl, 18:1(9Z)/18:1(9Z)) + 1,2-di-(9Z)-octadecenoyl-sn-glycerol 3-phosphate <=> 1-octadec-9-enoyl-sn-glycerol 3-phosphate + Triacylglycerol (18:1(9Z)/18:1(9Z)/18:1(9Z)) (rxn35083; gapfilling)